Remifentanil
Rattus norvegicus, Comparative Toxicogenomics Database, MeSH D000077208

Remifentanil results in increased phosphorylation of protein:
- Grin2b (PMID 20042082)

Remifentanil affects the localization of protein:
- Prkcg (PMID 19955894)

Interactions in context:
- [Antagomirs results in decreased expression of MIR205 mRNA] promotes the reaction [Remifentanil inhibits the reaction [[Oxygen co-treated with Dithionite] results in increased expression of CASP3 protein modified form]] (PMID 34078833)
- [Antagomirs results in decreased expression of MIR205 mRNA] promotes the reaction [Remifentanil inhibits the reaction [[Oxygen deficiency co-treated with Blood Glucose deficiency] results in increased expression of CASP3 protein modified form]] (PMID 34078833)
- MIR205 mRNA inhibits the reaction [Remifentanil inhibits the reaction [[Oxygen co-treated with Dithionite] results in increased expression of CASP3 protein modified form]] (PMID 34078833)
- Remifentanil inhibits the reaction [[Oxygen co-treated with Dithionite] results in increased expression of CASP3 protein modified form] (PMID 34078833)
- Remifentanil inhibits the reaction [[Oxygen deficiency co-treated with Blood Glucose deficiency] results in increased expression of CASP3 protein modified form] (PMID 34078833)
- Ketamine inhibits the reaction [Remifentanil results in increased phosphorylation of GRIN2B protein] (PMID 20042082)
- [Antagomirs results in decreased expression of MIR205 mRNA] promotes the reaction [Remifentanil inhibits the reaction [[Oxygen deficiency co-treated with Blood Glucose deficiency] results in decreased expression of PINK1 protein]] (PMID 34078833)
- [Antagomirs results in decreased expression of MIR205 mRNA] promotes the reaction [Remifentanil inhibits the reaction [[Oxygen deficiency co-treated with Blood Glucose deficiency] results in increased expression of MIR205 mRNA]] (PMID 34078833)
- [Antagomirs results in decreased expression of MIR205 mRNA] which results in increased susceptibility to Remifentanil (PMID 34078833)
- Remifentanil inhibits the reaction [[Oxygen co-treated with Dithionite] results in increased expression of MIR205 mRNA] (PMID 34078833)
- Remifentanil inhibits the reaction [[Oxygen deficiency co-treated with Blood Glucose deficiency] results in increased expression of MIR205 mRNA] (PMID 34078833)
- Remifentanil inhibits the reaction [[Oxygen co-treated with Dithionite] results in decreased expression of PINK1 protein] (PMID 34078833)
- Remifentanil inhibits the reaction [[Oxygen deficiency co-treated with Blood Glucose deficiency] results in decreased expression of PINK1 protein] (PMID 34078833)
- Lidocaine inhibits the reaction [Remifentanil affects the localization of PRKCG protein] (PMID 19955894)

Effects on cell and tissue processes:
- [Remifentanil co-treated with Remifentanil deficiency] results in decreased mini excitatory postsynaptic potential, in Hippocampus (PMID 26777139)
- [Remifentanil co-treated with Remifentanil deficiency] results in decreased modulation of excitatory postsynaptic potential, in Hippocampus (PMID 26777139)
- [Antagomirs results in decreased expression of MIR205 mRNA] promotes the reaction [Remifentanil inhibits the reaction [[Oxygen co-treated with Dithionite] results in increased negative regulation of cell population proliferation]], in Myocytes, Cardiac (PMID 34078833)
- MIR205 mRNA inhibits the reaction [Remifentanil inhibits the reaction [[Oxygen co-treated with Dithionite] results in increased negative regulation of cell population proliferation]], in Myocytes, Cardiac (PMID 34078833)
- Remifentanil inhibits the reaction [[Oxygen co-treated with Dithionite] results in increased negative regulation of cell population proliferation], in Myocytes, Cardiac (PMID 34078833)
- [Antagomirs results in decreased expression of MIR205 mRNA] promotes the reaction [Remifentanil inhibits the reaction [[Oxygen co-treated with Dithionite] results in increased positive regulation of apoptotic process]], in Myocytes, Cardiac (PMID 34078833)
- MIR205 mRNA inhibits the reaction [Remifentanil inhibits the reaction [[Oxygen co-treated with Dithionite] results in increased positive regulation of apoptotic process]], in Myocytes, Cardiac (PMID 34078833)
- Remifentanil inhibits the reaction [[Oxygen co-treated with Dithionite] results in increased positive regulation of apoptotic process], in Myocytes, Cardiac (PMID 34078833)
- [Antagomirs results in decreased expression of MIR205 mRNA] promotes the reaction [Remifentanil inhibits the reaction [[Oxygen deficiency co-treated with Blood Glucose deficiency] results in increased positive regulation of cytolysis]], in Myocardium (PMID 34078833)
- Remifentanil inhibits the reaction [[Oxygen deficiency co-treated with Blood Glucose deficiency] results in increased positive regulation of cytolysis], in Myocardium (PMID 34078833)
- [Remifentanil co-treated with Remifentanil deficiency] results in increased positive regulation of locomotion involved in locomotory behavior (PMID 26777139)
- [Remifentanil co-treated with Remifentanil deficiency] results in decreased positive regulation of long-term synaptic potentiation, in CA1 Region, Hippocampal (PMID 26777139)
- [Remifentanil co-treated with Remifentanil deficiency] results in decreased positive regulation of short-term synaptic potentiation, in CA1 Region, Hippocampal (PMID 26777139)
- nalmefene inhibits the reaction [Remifentanil inhibits the reaction [Carbachol results in increased small intestine smooth muscle contraction]], in Muscle, Smooth (PMID 37245850)
- Naltrexone inhibits the reaction [Remifentanil inhibits the reaction [Carbachol results in increased small intestine smooth muscle contraction]], in Muscle, Smooth (PMID 37245850)
- Remifentanil inhibits the reaction [Carbachol results in increased small intestine smooth muscle contraction], in Muscle, Smooth (PMID 37245850)
